5-methyltetrahydropteroyltri-L-glutamate:L-selenohomocysteine Se-methyltransferase
KEGG reaction R09365

[Equation]
Selenohomocysteine + 5-Methyltetrahydropteroyltri-L-glutamate <=> L-Selenomethionine + Tetrahydropteroyltri-L-glutamate

[Compounds]
- Tetrahydropteroyltri-L-glutamate (C04144, C29H37N9O12)
- 5-Methyltetrahydropteroyltri-L-glutamate (C04489, C30H39N9O12)
- L-Selenomethionine (C05335, C5H11NO2Se)
- Selenohomocysteine (C05698, C4H9NO2Se)

[Substrate-product pairs]
- Tetrahydropteroyltri-L-glutamate / 5-Methyltetrahydropteroyltri-L-glutamate (RC00113)
- L-Selenomethionine / Selenohomocysteine (RC01241)

[Pathways]
- Selenocompound metabolism (map00450)
- Metabolic pathways (map01100)

[Enzymes]
- methionine synthase (EC 2.1.1.13)
- 5-methyltetrahydropteroyltriglutamate---homocysteine S-methyltransferase (EC 2.1.1.14)

[Orthologs]
- 5-methyltetrahydrofolate--homocysteine methyltransferase (metH, MTR, K00548): human MTR; E. coli metH
- 5-methyltetrahydropteroyltriglutamate--homocysteine methyltransferase (metE, K00549): budding yeast MET6; Arabidopsis MS2, ATMS1, MS3; E. coli metE
- methionine synthase / methylenetetrahydrofolate reductase (NADH) (yitJ, K24042)

[Cross-references]
- RHEA: 45019
